MNXR159848: O-antigen group O:16 polymerase yielding a very long O antigen chain length (100 repeat units)

Reaction: Periplasmic O antigen group O:16 polysaccharide with a very long chain length (100 repeat units) + 99 undecaprenyl diphosphate = 100 Cytoplasmic O antigen group O:16 repeat unit on undecaprenyl diphosphate carrier
Not balanced or not checked.
Compounds:
- Periplasmic O antigen group O:16 polysaccharide with a very long chain length (100 repeat units) (MNXM1092294; biggM:OA16_VL)
- undecaprenyl diphosphate (MNXM1364680; chebi:53042), C55H92O7P2, charge 0, SMILES CC(C)=CCCC(C)=CCCC(C)=CCCC(C)=CCCC(C)=CCCC(C)=CCCC(C)=CCCC(C)=CCCC(C)=CCCC(C)=CCCC(C)=CCOP(=O)(O)OP(=O)(O)O
- Cytoplasmic O antigen group O:16 repeat unit on undecaprenyl diphosphate carrier (MNXM1094360; biggM:udcdpgalnac_a1_3_fuc_a1_3_man_a1_6_galnac_a1_3_fuc)

The same reaction in each source database:
- BiGG OA16PVL (O-antigen group O:16 polymerase yielding a very long O antigen chain length (100 repeat units)): 99 Undecaprenyl diphosphate + Periplasmic O antigen group O:16 polysaccharide with a very long chain length (100 repeat units) = 100 Cytoplasmic O antigen group O:16 repeat unit on undecaprenyl diphosphate carrier
